Structural variability in the RLR-MAVS pathway and sensitive detection of viral RNAs
Structural variability in the RLR-MAVS pathway and sensitive detection of viral RNAs. Qiu-Xing Jiang. Med Chem. ;15(5):443-458. PMC6858087, Fig. 1:

Viral invasion into the cells leads to the appearance of viral RNA fragments in cytosol, which are detected by RLR monomers. Either binding or linkage of polyubiquitin would stabilize the active RLR / vRNA complex, which with the support of zyxin, is able to interact with inactive MAVS on mitochondria, freeing the MAVS CARD domains for forming helical filaments. The helical filaments of MAVS serve as a platform for bringing downstream effectors together and activating IRF3 or NFκB, and inducing the production of IFNs. Adapted from Dr. Hui Xu’s PhD dissertation in .

Text mining of the figure suggests these Homo sapiens genes: CTD, MAVS, TRAF2, TRAF6, TRAF5, IRF3
